Impacts of Cholesterol, Oxysterols, and Cholesterol Lowering Dietary Compounds on the Immune System
The Impacts of Cholesterol, Oxysterols, and Cholesterol Lowering Dietary Compounds on the Immune System. Rintaro Yanagisawa, et al. Int J Mol Sci. 2022 Oct;23(20):12236. PMC9602982, F1

The major pathway for de novo cholesterol synthesis. Cholesterol is synthesized through the mevalonate-isoprenoid pathway. A series of isoprenoid products of this pathway play vital roles in multiple cellular functions. SREBP: sterol regulatory element-binding protein.
